Regulon: HypR regulon
Organism: Colwellia psychrerythraea 34H
Source: RegPrecise 3
Regulator type: Transcription factor
Regulation mode: activator (repressor)
Size: 6 genes in 5 operons
Method: comparative genomics reconstruction; positions are relative to the first gene's start codon
Biological process: Proline and 4-hydrohyproline utilization
Effector: Proline; 4-hydroxyproline
Regulator family: GntR/Others
Regulator locus tag: CPS_4142
Regulog: HypR - Alteromonadales

Regulated operons:
Operon colA2
  Sites: ATTGTATGCAAT at -49 (score 5); ATTTTATTCAAT at -32 (score 4.3)
  colA2 (CPS_2237): Microbial collagenase, secreted (EC 3.4.24.3)
Operon hypR
  Site: ATAGTATATAAA at 6 (score 4)
  hypR (CPS_4142): Predicted regulator for proline and hydrohyproline utilization, GntR family
Operon omp, COG1629 (CirA)
  Site: ATAATATACAAT at -162 (score 4.2)
  omp, COG1629 (CirA) (CPS_4791): TonB-dependent receptor, collagen-binding surface protein
Operon hypD-hypE
  Site: ATTGTATACAAT at -100 (score 5.3)
  hypD (CPS_1449): 1-pyrroline-4-hydroxy-2-carboxylate deaminase (EC 3.5.4.22) # predicted
  hypE (CPS_1450): Proline racemase /4-hydroxyproline epimerase (EC 5.1.1.8)
Operon prdP
  Site: AGTGTATACAAT at -115 (score 4.7)
  prdP (CPS_1459): Proline dipeptidase
